Reaction: (R)-reticuline + Reduced flavin + O2 = salutaridine + Flavin + 2 H2O
Not balanced or not checked.
Compounds:
- (R)-reticuline (MNXM1699; chebi:58144), C19H24NO4, charge 1, SMILES COC1=CC2=C(C=C1O)[C@@H](CC1=CC(O)=C(OC)C=C1)[NH+](C)CC2
- Reduced flavin (MNXM728242; seedM:cpd21035), C12H11N4O2*, charge 0, SMILES [*]N1C2=CC(C)=C(C)C=C2NC2C(=O)NC(=O)N=C21
- O2 (MNXM735438; chebi:15379), O2, charge 0, SMILES O=O
- salutaridine (MNXM2280; metacycM:SALUTARIDINE), C19H22NO4, charge 1, SMILES COC1=C[C@]23CC[NH+](C)[C@H](CC4=C2C(O)=C(OC)C=C4)C3=CC1=O
- Flavin (MNXM729101; seedM:cpd11630), C12H9N4O2*, charge 0, SMILES [*]N1C2=CC(C)=C(C)C=C2N=C2C(=O)NC(=O)N=C21
- H2O (WATER; mnx:WATER), H2O, charge 0, SMILES [H]O[H]

The same reaction in each source database:
- ModelSEED: O2 + (R)-Reticuline + Reduced flavin = 2 H2O + H+ + Salutaridine + Flavin

Names: salutaridine synthase
EC numbers: 1.14.19.67 (salutaridine synthase)
Source identifiers: ModelSEED rxn46492
MetaNetX MNXR186902
